Deposition of Energy leads to Increase, DNA damage
Key event relationship 2552, AOP-Wiki
Upstream event: Deposition of Energy
Downstream event: Increase, DNA damage

Part of:
- Deposition of ionising energy  leading to population decline via programmed cell death (AOP 388)
- Deposition of ionising energy leads to population decline via pollen abnormal (AOP 435)
- Ionizing radiation-induced DNA damage leads to microcephaly via apoptosis and premature cell differentiation (AOP 441)
- Ionizing radiation leads to reduced reproduction in Eisenia fetida via reduced spermatogenesis and cocoon hatchability (AOP 444)